Organism: Homo sapiens (Human)

Member: F-box only protein 6, gene FBXO6, UniProt Q9NRD1
  Location: Cytoplasm
  Function: Substrate-recognition component of the SCF(FBXO6) E3 ubiquitin ligase complex, which specifically mediates the ubiquitination of glycosylated proteins (PubMed:18203720, PubMed:22268729, PubMed:27855403, PubMed:34215698). The SCF(FBXO6) complex accepts ubiquitin from E2 ubiquitin-conjugating enzymes and then transfers it to lysine residues of protein substrates via isopeptide bonds (PubMed:19716789). Involved in endoplasmic reticulum-associated degradation pathway (ERAD) for misfolded lumenal proteins by recognizing and binding sugar chains on unfolded glycoproteins that are retrotranslocated into the cytosol and promoting their ubiquitination and subsequent degradation (By similarity). Able to recognize and bind denatured glycoproteins, which are modified with not only high-mannose but also complex-type oligosaccharides (PubMed:18203720). Also recognizes sulfated glycans (PubMed:18203720). Involved in DNA damage response by specifically recognizing activated CHEK1 (phosphorylated on 'Ser-345'), promoting its ubiquitination and degradation (PubMed:19716789). Ubiquitination of CHEK1 is required to ensure that activated CHEK1 does not accumulate as cells progress through S phase, or when replication forks encounter transient impediments during normal DNA replication (PubMed:19716789). Acts as a negative regulator of endoplasmic reticulum stress-induced apoptosis by mediating ubiquitination and degradation of ERO1A (PubMed:27855403). Together with ARIH1, the SCF(FBXO6) complex is also able to catalyze ubiquitination of serine and threonine residues on target proteins via oxyester linkages, as well as ubiquitination of the 6-hydroxy group N-acetylglucosamine (GlcNAc) residue carbohydrates (PubMed:39116872). In the absence of NGLY1, the SCF(FBXO6) complex recognizes and binds N-linked glycans associated with NFE2L1/NRF1 glycoprotein and recruits ARHI1: ARHI1 and UBE2L3 then ubiquitinate (1) GlcNAc residues generated by ENGASE from the N-glycans on NFE2L1/NRF1 and (2) serine and threonine residues of NFE2L1/NRF1, preventing NFE2L1/NRF1 activation (PubMed:34215698, PubMed:39116872).
  Evidence for the pathway: experimental (PMID:18203720, PMID:19716789, PMID:27855403, PMID:34215698, PMID:39116872)
Member: F-box only protein 7, gene FBXO7, UniProt Q9Y3I1
  Location: Cytoplasm. Nucleus. Mitochondrion. Cytoplasm, cytosol
  Function: Substrate recognition component of a SCF (SKP1-CUL1-F-box protein) E3 ubiquitin-protein ligase complex which mediates the ubiquitination and subsequent proteasomal degradation of target proteins and plays a role in several biological processes such as cell cycle, cell proliferation, or maintenance of chromosome stability (PubMed:15145941, PubMed:34791250). Recognizes and ubiquitinates BIRC2 and the cell cycle regulator DLGAP5 (PubMed:15145941, PubMed:16510124, PubMed:22212761). Plays a role downstream of PINK1 in the clearance of damaged mitochondria via selective autophagy (mitophagy) by targeting PRKN to dysfunctional depolarized mitochondria. Promotes MFN1 ubiquitination. Mediates the ubiquitination and proteasomal degradation of UXT isoform 2, thereby impairing the NF-kappa-B signaling pathway (PubMed:33010352). Inhibits NF-kappa-B pathway also by promoting the ubiquitination of TRAF2 (PubMed:22212761). Affects the assembly state and activity of the proteasome in the cells including neurons by ubiquitinating the proteasomal subunit PSMA2 via 'Lys-63'-linked polyubiquitin chains (By similarity). Promotes 'Lys-48'-linked polyubiquitination SIRT7, leading to the hydrogen peroxide-induced cell death (PubMed:36646384).
Member: F-box only protein 9, gene FBXO9, UniProt Q9UK97
  Location: Cytoplasm
  Function: Substrate recognition component of a SCF (SKP1-CUL1-F-box protein) E3 ubiquitin-protein ligase complex which mediates the ubiquitination and subsequent proteasomal degradation of target proteins and plays a role in several biological processes such as cell cycle, cell proliferation, or maintenance of chromosome stability (PubMed:23263282, PubMed:34480022). Ubiquitinates mTORC1-bound TTI1 and TELO2 when they are phosphorylated by CK2 following growth factor deprivation, leading to their degradation. In contrast, does not mediate ubiquitination of TTI1 and TELO2 when they are part of the mTORC2 complex. As a consequence, mTORC1 is inactivated to restrain cell growth and protein translation, while mTORC2 is the activated due to the relief of feedback inhibition by mTORC1 (PubMed:23263282). Plays a role in maintaining epithelial cell survival by regulating the turn-over of chromatin modulator PRMT4 through ubiquitination and degradation by the proteasomal pathway (PubMed:34480022). Regulates also PPARgamma stability by facilitating PPARgamma/PPARG ubiquitination and thereby plays a role in adipocyte differentiation (By similarity).
Member: F-box/WD repeat-containing protein 11, gene FBXW11, UniProt Q9UKB1
  Location: Cytoplasm. Nucleus
  Function: Substrate recognition component of a SCF (SKP1-CUL1-F-box protein) E3 ubiquitin-protein ligase complex which mediates the ubiquitination and subsequent proteasomal degradation of target proteins (PubMed:10437795, PubMed:10648623, PubMed:11158290, PubMed:19966869, PubMed:20347421, PubMed:22017875, PubMed:22017876, PubMed:36608670). Probably recognizes and binds to phosphorylated target proteins: the interaction with substrates requires the phosphorylation of the two serine residues in the substrates' destruction motif D-S-G-X(2,3,4)-S (PubMed:10437795, PubMed:10648623, PubMed:19966869, PubMed:20347421, PubMed:22017875, PubMed:22017876, PubMed:36608670). SCF(FBXW11) mediates the ubiquitination of phosphorylated CTNNB1 and participates in Wnt signaling regulation (PubMed:10321728). SCF(FBXW11) plays a key role in NF-kappa-B activation by mediating ubiquitination of phosphorylated NFKBIA, leading to its degradation by the proteasome, thereby allowing the associated NF-kappa-B complex to translocate into the nucleus and to activate transcription (PubMed:10321728, PubMed:10437795, PubMed:10644755, PubMed:20347421). The SCF(FBXW11) complex also regulates NF-kappa-B by mediating ubiquitination of phosphorylated NFKB1: specifically ubiquitinates the p105 form of NFKB1, leading to its degradation (PubMed:11158290). SCF(FBXW11) mediates the ubiquitination of IFNAR1 (PubMed:14532120, PubMed:15337770). SCF(FBXW11) mediates the ubiquitination of CEP68; this is required for centriole separation during mitosis (PubMed:25503564). Involved in the oxidative stress-induced a ubiquitin-mediated decrease in RCAN1 (PubMed:18575781). Mediates the degradation of CDC25A induced by ionizing radiation in cells progressing through S phase and thus may function in the intra-S-phase checkpoint (PubMed:14603323). Has an essential role in the control of the clock-dependent transcription via degradation of phosphorylated PER1 and phosphorylated PER2 (PubMed:15917222). SCF(FBXW11) mediates the ubiquitination of CYTH1, and probably CYTH2 (PubMed:29420262). SCF(FBXW11) acts as a regulator of mTORC1 signaling pathway by catalyzing ubiquitination and subsequent proteasomal degradation of phosphorylated DEPTOR, TFE3 and MITF (PubMed:22017875, PubMed:22017876, PubMed:36608670).
  Function: (Microbial infection) Target of human immunodeficiency virus type 1 (HIV-1) protein VPU to polyubiquitinate and deplete BST2 from cells and antagonize its antiviral action.
  Evidence for the pathway: experimental (PMID:10321728, PMID:10437795, PMID:10644755, PMID:11158290, PMID:20347421, PMID:22017875, PMID:22017876, PMID:36608670)
Member: F-box/WD repeat-containing protein 12, gene FBXW12, UniProt Q6X9E4
  Function: Substrate-recognition component of the SCF (SKP1-CUL1-F-box protein)-type E3 ubiquitin ligase complex (PubMed:26171402). Promotes degradation of interleukin-22 receptor subunit IL22RA1 in resting and IL22-stimulated conditions by facilitating its ubiquitination (PubMed:26171402). Functions as a cell growth suppressor (PubMed:26171402).
  Evidence for the pathway: experimental (PMID:26171402)
Member: F-box/WD repeat-containing protein 5, gene FBXW5, UniProt Q969U6
  Location: Cytoplasm
  Function: Substrate recognition component of both SCF (SKP1-CUL1-F-box protein) and DCX (DDB1-CUL4-X-box) E3 ubiquitin-protein ligase complexes. Substrate recognition component of the SCF(FBXW5) E3 ubiquitin-protein ligase complex which mediates the ubiquitination and subsequent proteasomal degradation of SASS6 during S phase, leading to prevent centriole reduplication. The SCF(FBXW5) complex also mediates ubiquitination and degradation of actin-regulator EPS8 during G2 phase, leading to the transient degradation of EPS8 and subsequent cell shape changes required to allow mitotic progression. Substrate-specific adapter of the DCX(FBXW5) E3 ubiquitin-protein ligase complex which mediates the polyubiquitination and subsequent degradation of TSC2. May also act as a negative regulator of MAP3K7/TAK1 signaling in the interleukin-1B (IL1B) signaling pathway.
Member: F-box/WD repeat-containing protein 7, gene FBXW7, UniProt Q969H0
  Location: [Isoform 1]: Nucleus, nucleoplasm. Chromosome. [Isoform 2]: Cytoplasm. [Isoform 3]: Nucleus, nucleolus
  Function: Substrate recognition component of a SCF (SKP1-CUL1-F-box protein) E3 ubiquitin-protein ligase complex which mediates the ubiquitination and subsequent proteasomal degradation of target proteins (PubMed:17434132, PubMed:22748924, PubMed:26976582, PubMed:28727686, PubMed:34741373, PubMed:35395208). Recognizes and binds phosphorylated sites/phosphodegrons within target proteins and thereafter brings them to the SCF complex for ubiquitination (PubMed:17434132, PubMed:22748924, PubMed:26774286, PubMed:26976582, PubMed:28727686, PubMed:34741373). Identified substrates include cyclin-E (CCNE1 or CCNE2), DISC1, JUN, MYC, NOTCH1 released notch intracellular domain (NICD), NFE2L1, NOTCH2, MCL1, MLST8, RICTOR, and probably PSEN1 (PubMed:11565034, PubMed:11585921, PubMed:12354302, PubMed:14739463, PubMed:15103331, PubMed:17558397, PubMed:17873522, PubMed:22608923, PubMed:22748924, PubMed:25775507, PubMed:25897075, PubMed:26976582, PubMed:28007894, PubMed:28727686, PubMed:29149593, PubMed:34102342). Acts as a negative regulator of JNK signaling by binding to phosphorylated JUN and promoting its ubiquitination and subsequent degradation (PubMed:14739463). Involved in bone homeostasis and negative regulation of osteoclast differentiation (PubMed:29149593). Regulates the amplitude of the cyclic expression of hepatic core clock genes and genes involved in lipid and glucose metabolism via ubiquitination and proteasomal degradation of their transcriptional repressor NR1D1; CDK1-dependent phosphorylation of NR1D1 is necessary for SCF(FBXW7)-mediated ubiquitination (PubMed:27238018). Also able to promote 'Lys-63'-linked ubiquitination in response to DNA damage (PubMed:26774286). The SCF(FBXW7) complex facilitates double-strand break repair following phosphorylation by ATM: phosphorylation promotes localization to sites of double-strand breaks and 'Lys-63'-linked ubiquitination of phosphorylated XRCC4, enhancing DNA non-homologous end joining (PubMed:26774286).
  Evidence for the pathway: experimental (PMID:15103331, PMID:25897075, PMID:34741373)
Member: F-box/WD repeat-containing protein 8, gene FBXW8, UniProt Q8N3Y1
  Location: Cytoplasm, perinuclear region. Golgi apparatus. Cytoplasm
  Function: Substrate-recognition component of the Cul7-RING(FBXW8) ubiquitin ligase complex, which mediates the ubiquitination and subsequent proteasomal degradation of target proteins (PubMed:17205132, PubMed:18498745, PubMed:21572988, PubMed:24362026, PubMed:35982156). The Cul7-RING(FBXW8) complex mediates ubiquitination and consequent degradation of GORASP1, acting as a component of the ubiquitin ligase pathway that regulates Golgi morphogenesis and dendrite patterning in brain (PubMed:21572988). Mediates ubiquitination and degradation of IRS1 in a mTOR-dependent manner: the Cul7-RING(FBXW8) complex recognizes and binds IRS1 previously phosphorylated by S6 kinase (RPS6KB1 or RPS6KB2) (PubMed:18498745). The Cul7-RING(FBXW8) complex also mediates ubiquitination of MAP4K1/HPK1: recognizes and binds autophosphorylated MAP4K1/HPK1, leading to its degradation, thereby affecting cell proliferation and differentiation (PubMed:24362026). The Cul7-RING(FBXW8) complex also mediates ubiquitination of phosphorylated cyclin-D1 (CCND1) (PubMed:17205132). The Cul7-RING(FBXW8) complex is however not a major regulator of CCND1 stability during the G1/S transition (By similarity). Associated component of the 3M complex, suggesting that it mediates some of 3M complex functions (PubMed:24793695).
  Evidence for the pathway: experimental (PMID:17205132, PMID:18498745)
Member: Protein fem-1 homolog A, gene FEM1A, UniProt Q9BSK4
  Location: Mitochondrion. Cytoplasm
  Function: Substrate-recognition component of a Cul2-RING (CRL2) E3 ubiquitin-protein ligase complex of the DesCEND (destruction via C-end degrons) pathway, which recognizes a C-degron located at the extreme C terminus of target proteins, leading to their ubiquitination and degradation (PubMed:29779948, PubMed:33398168, PubMed:33398170). The C-degron recognized by the DesCEND pathway is usually a motif of less than ten residues and can be present in full-length proteins, truncated proteins or proteolytically cleaved forms (PubMed:29779948, PubMed:33398168, PubMed:33398170). The CRL2(FEM1A) complex specifically recognizes proteins with an arginine at the C-terminus: recognizes and binds proteins ending with -Lys/Arg-Xaa-Arg and -Lys/Arg-Xaa-Xaa-Arg C-degrons, such as SIL1 or OR51B2, leading to their ubiquitination and degradation (PubMed:33398168, PubMed:33398170). Promotes ubiquitination and degradation of SLBP (PubMed:28118078). Involved in PGE2-EP4-mediated inhibition of inflammation of macrophages via interaction with NFKB1 and PTGER4 (By similarity). Promotes inflammation in brain microglia through MAP2K4/MKK4-mediated signaling (By similarity).
  Evidence for the pathway: experimental (PMID:28118078, PMID:29779948, PMID:33398168, PMID:33398170)
Member: Protein fem-1 homolog B, gene FEM1B, UniProt Q9UK73
  Regulation: Activity of the CRL2(FEM1B) complex toward FNIP1 is inhibited by BEX family proteins (BEX1, BEX2, BEX3, BEX4 and/or BEX5) in absence of reductive stress. Mechanistically, BEX proteins act as pseudosubstrate inhibitors that associate with FEM1B via zinc in absence of reductive stress, thereby preventing association between FEM1B and FNIP1.
  Location: Cytoplasm. Nucleus
  Function: Substrate-recognition component of a Cul2-RING (CRL2) E3 ubiquitin-protein ligase complex of the DesCEND (destruction via C-end degrons) pathway, which recognizes a C-degron located at the extreme C terminus of target proteins, leading to their ubiquitination and degradation (PubMed:29779948, PubMed:33398168, PubMed:33398170). The C-degron recognized by the DesCEND pathway is usually a motif of less than ten residues and can be present in full-length proteins, truncated proteins or proteolytically cleaved forms (PubMed:29779948, PubMed:33398168, PubMed:33398170). The CRL2(FEM1B) complex specifically recognizes proteins ending with -Gly-Leu-Asp-Arg, such as CDK5R1, leading to their ubiquitination and degradation (PubMed:33398168, PubMed:33398170). Also acts as a regulator of the reductive stress response by mediating ubiquitination of reduced FNIP1: in response to reductive stress, the CRL2(FEM1B) complex specifically recognizes a conserved Cys degron in FNIP1 when this degron is reduced, leading to FNIP1 degradation and subsequent activation of mitochondria to recalibrate reactive oxygen species (ROS) (By similarity). Mechanistically, recognizes and binds reduced FNIP1 through two interface zinc ions, which act as a molecular glue that recruit reduced FNIP1 to FEM1B (By similarity). Promotes ubiquitination of GLI1, suppressing GLI1 transcriptional activator activity (PubMed:24076122). Promotes ubiquitination and degradation of ANKRD37 (By similarity). Promotes ubiquitination and degradation of SLBP (PubMed:28118078). Involved in apoptosis by acting as a death receptor-associated protein that mediates apoptosis (PubMed:10542291). Also involved in glucose homeostasis in pancreatic islet (By similarity). May also act as an adapter/mediator in replication stress-induced signaling that leads to the activation of CHEK1 (PubMed:19330022).
  Evidence for the pathway: experimental (PMID:24076122, PMID:28118078, PMID:29779948, PMID:33398168, PMID:33398170)
Member: Protein fem-1 homolog C, gene FEM1C, UniProt Q96JP0
  Function: Substrate-recognition component of a Cul2-RING (CRL2) E3 ubiquitin-protein ligase complex of the DesCEND (destruction via C-end degrons) pathway, which recognizes a C-degron located at the extreme C terminus of target proteins, leading to their ubiquitination and degradation (PubMed:29775578, PubMed:29779948, PubMed:33398168, PubMed:33398170, PubMed:38326650). The C-degron recognized by the DesCEND pathway is usually a motif of less than ten residues and can be present in full-length proteins, truncated proteins or proteolytically cleaved forms (PubMed:29775578, PubMed:29779948, PubMed:33398168, PubMed:33398170). The CRL2(FEM1C) complex specifically recognizes proteins with an arginine at the C-terminus: recognizes and binds proteins ending with -Lys/Arg-Xaa-Arg and -Lys/Arg-Xaa-Xaa-Arg C-degrons, such as SIL1 or OR51B2, leading to their ubiquitination and degradation (PubMed:33398168, PubMed:33398170, PubMed:38326650). The CRL2(FEM1C) complex mediates ubiquitination and degradation of truncated MSRB1/SEPX1 selenoproteins produced by failed UGA/Sec decoding (PubMed:26138980). Promotes ubiquitination and degradation of SLBP (PubMed:28118078).
  Evidence for the pathway: experimental (PMID:28118078, PMID:29775578, PMID:29779948, PMID:33398168, PMID:33398170, PMID:38326650)
Member: Fizzy-related protein homolog, gene FZR1, UniProt Q9UM11
  Location: [Isoform 2]: Nucleus. [Isoform 3]: Cytoplasm
  Function: Substrate-specific adapter for the anaphase promoting complex/cyclosome (APC/C) E3 ubiquitin-protein ligase complex. Associates with the APC/C in late mitosis, in replacement of CDC20, and activates the APC/C during anaphase and telophase. The APC/C remains active in degrading substrates to ensure that positive regulators of the cell cycle do not accumulate prematurely. At the G1/S transition FZR1 is phosphorylated, leading to its dissociation from the APC/C. Following DNA damage, it is required for the G2 DNA damage checkpoint: its dephosphorylation and reassociation with the APC/C leads to the ubiquitination of PLK1, preventing entry into mitosis. Acts as an adapter for APC/C to target the DNA-end resection factor RBBP8/CtIP for ubiquitination and subsequent proteasomal degradation. Through the regulation of RBBP8/CtIP protein turnover, may play a role in DNA damage response, favoring DNA double-strand repair through error-prone non-homologous end joining (NHEJ) over error-free, RBBP8-mediated homologous recombination (HR) (PubMed:25349192).
Member: G2/M phase-specific E3 ubiquitin-protein ligase, gene G2E3, UniProt Q7L622, EC 2.3.2.26
  S-ubiquitinyl-[E2 ubiquitin-conjugating enzyme]-L-cysteine + [acceptor protein]-L-lysine = [E2 ubiquitin-conjugating enzyme]-L-cysteine + N(6)-ubiquitinyl-[acceptor protein]-L-lysine. PMID:18511420, PMID:41094145
  Location: Nucleus. Chromosome. Nucleus, nucleolus. Cytoplasm
  Function: E3 ubiquitin-protein ligase involved in the establishment of constitutive heterochromatin at pericentric regions by catalyzing histone H3 'Lys-14' monoubiquitination (H3K14ub) (PubMed:41094145). H3K14ub represents a specific tag for heterochromatin formation by facilitating the deposition of histone H3 trimethylated at 'Lys-9' (H3K9me3) (PubMed:41094145). Highly expressed in G2/M phase and associates with mitotic chromosomes in an RNA-dependent manner to catalyze H3K14ub, thereby promoting recruitment of SUV39H (SUV39H1 and/or SUV39H2) and subsequent recruitment of HP1 (CBX1, CBX3 and/or CBX5) proteins to methylated histones (PubMed:41094145).
  Evidence for the pathway: experimental (PMID:18511420, PMID:41094145)
Member: Gigaxonin, gene GAN, UniProt Q9H2C0
  Location: Cytoplasm. Cytoplasm, cytoskeleton
  Function: Probable cytoskeletal component that directly or indirectly plays an important role in neurofilament architecture. May act as a substrate-specific adapter of an E3 ubiquitin-protein ligase complex which mediates the ubiquitination and subsequent proteasomal degradation of target proteins. Controls degradation of TBCB. Controls degradation of MAP1B and MAP1S, and is critical for neuronal maintenance and survival.
Member: Germ cell-less protein-like 2, gene GMCL2, UniProt Q8NEA9
  Location: Nucleus matrix
  Function: Possible function in spermatogenesis. Probable substrate-specific adapter of an E3 ubiquitin-protein ligase complex which mediates the ubiquitination and subsequent proteasomal degradation of target proteins (PubMed:14528312).
  Evidence for the pathway: experimental (PMID:14528312)
Member: E3 ubiquitin-protein ligase HACE1, gene HACE1, UniProt Q8IYU2, EC 2.3.2.26
  S-ubiquitinyl-[E2 ubiquitin-conjugating enzyme]-L-cysteine + [acceptor protein]-L-lysine = [E2 ubiquitin-conjugating enzyme]-L-cysteine + N(6)-ubiquitinyl-[acceptor protein]-L-lysine. PMID:37537642, PMID:38332367
  Regulation: Sterically autoinhibited in its dimeric state.
  Location: Golgi apparatus, Golgi stack membrane. Cytoplasm. Endoplasmic reticulum
  Evidence for the pathway: experimental (PMID:37537642, PMID:38332367)
Member: Protein deacetylase HDAC6, gene HDAC6, UniProt Q9UBN7, EC 3.5.1.-, 2.3.2.-
  N(6)-acetyl-L-lysyl-[protein] + H2O => L-lysyl-[protein] + acetate [RHEA:58108] PMID:26080397, PMID:30538141, PMID:30770470, PMID:31857589
  N(6)-acetyl-L-lysyl-[alpha-tubulin] + H2O => L-lysyl-[alpha-tubulin] + acetate [RHEA:21548] PMID:12024216, PMID:20308065
  Cofactors: Zn(2+)
  Location: Cytoplasm. Cytoplasm, cytoskeleton. Nucleus. Perikaryon. Cell projection, dendrite. Cell projection, axon. Cell projection, cilium. Cytoplasm, cytoskeleton, microtubule organizing center, centrosome. Cytoplasm, cytoskeleton, cilium basal body
  Evidence for the pathway: experimental (PMID:24882211)
Member: E3 ubiquitin-protein ligase HECTD1, gene HECTD1, UniProt Q9ULT8, EC 2.3.2.26
  S-ubiquitinyl-[E2 ubiquitin-conjugating enzyme]-L-cysteine + [acceptor protein]-L-lysine = [E2 ubiquitin-conjugating enzyme]-L-cysteine + N(6)-ubiquitinyl-[acceptor protein]-L-lysine. PMID:33711283
  Function: E3 ubiquitin-protein ligase which accepts ubiquitin from an E2 ubiquitin-conjugating enzyme in the form of a thioester and then directly transfers the ubiquitin to targeted substrates (PubMed:33711283). Mediates 'Lys-63'-linked polyubiquitination of HSP90AA1 which leads to its intracellular localization and reduced secretion (By similarity). Negatively regulating HSP90AA1 secretion in cranial mesenchyme cells may impair their emigration and may be essential for the correct development of the cranial neural folds and neural tube closure (By similarity). Catalyzes ubiquitination and degradation of ZNF622, an assembly factor for the ribosomal 60S subunit, in hematopoietic cells, thereby promoting hematopoietic stem cell renewal (PubMed:33711283).
  Evidence for the pathway: experimental (PMID:33711283)
Member: Probable E3 ubiquitin-protein ligase HECTD2, gene HECTD2, UniProt Q5U5R9, EC 2.3.2.26
  S-ubiquitinyl-[E2 ubiquitin-conjugating enzyme]-L-cysteine + [acceptor protein]-L-lysine = [E2 ubiquitin-conjugating enzyme]-L-cysteine + N(6)-ubiquitinyl-[acceptor protein]-L-lysine. PMID:28584101
  Evidence for the pathway: experimental (PMID:28584101)
Member: E3 ubiquitin-protein ligase HECTD3, gene HECTD3, UniProt Q5T447, EC 2.3.2.26
  S-ubiquitinyl-[E2 ubiquitin-conjugating enzyme]-L-cysteine + [acceptor protein]-L-lysine = [E2 ubiquitin-conjugating enzyme]-L-cysteine + N(6)-ubiquitinyl-[acceptor protein]-L-lysine. PMID:41690955
  Location: Cytoplasm, perinuclear region
  Function: E3 ubiquitin-protein ligase that modifies a wide variety of substrates with different types of ubiquitin chains (PubMed:41690955). Preferentially accepts ubiquitin from the UBE2D family of E2 ubiquitin-conjugating enzymes (PubMed:41690955). Mediates ubiquitination of TRIOBP and its subsequent proteasomal degradation, thus facilitating cell cycle progression by regulating the turnover of TRIOBP (PubMed:18194665). Mediates ubiquitination of STX8 (By similarity). Mediates ubiquitination of PARP1 (PubMed:41690955).
  Evidence for the pathway: experimental (PMID:41690955)
Member: Probable E3 ubiquitin-protein ligase HECTD4, gene HECTD4, UniProt Q9Y4D8, EC 2.3.2.26
  S-ubiquitinyl-[E2 ubiquitin-conjugating enzyme]-L-cysteine + [acceptor protein]-L-lysine = [E2 ubiquitin-conjugating enzyme]-L-cysteine + N(6)-ubiquitinyl-[acceptor protein]-L-lysine.
  Location: Membrane; Single-pass membrane protein
Member: E3 ubiquitin-protein ligase HECW1, gene HECW1, UniProt Q76N89, EC 2.3.2.26
  S-ubiquitinyl-[E2 ubiquitin-conjugating enzyme]-L-cysteine + [acceptor protein]-L-lysine = [E2 ubiquitin-conjugating enzyme]-L-cysteine + N(6)-ubiquitinyl-[acceptor protein]-L-lysine.
  Location: Cytoplasm
Member: E3 ubiquitin-protein ligase HECW2, gene HECW2, UniProt Q9P2P5, EC 2.3.2.26
  S-ubiquitinyl-[E2 ubiquitin-conjugating enzyme]-L-cysteine + [acceptor protein]-L-lysine = [E2 ubiquitin-conjugating enzyme]-L-cysteine + N(6)-ubiquitinyl-[acceptor protein]-L-lysine.
  Location: Cytoplasm. Cytoplasm, cytoskeleton, spindle
  Function: E3 ubiquitin-protein ligase that mediates ubiquitination of TP73. Acts to stabilize TP73 and enhance activation of transcription by TP73 (PubMed:12890487). Involved in the regulation of mitotic metaphase/anaphase transition (PubMed:24163370).
Member: Probable E3 ubiquitin-protein ligase HERC1, gene HERC1, UniProt Q15751, EC 2.3.2.26
  S-ubiquitinyl-[E2 ubiquitin-conjugating enzyme]-L-cysteine + [acceptor protein]-L-lysine = [E2 ubiquitin-conjugating enzyme]-L-cysteine + N(6)-ubiquitinyl-[acceptor protein]-L-lysine.
  Location: Membrane; Peripheral membrane protein. Cytoplasm, cytosol. Golgi apparatus
Member: E3 ubiquitin-protein ligase HERC2, gene HERC2, UniProt O95714, EC 2.3.2.26
  S-ubiquitinyl-[E2 ubiquitin-conjugating enzyme]-L-cysteine + [acceptor protein]-L-lysine = [E2 ubiquitin-conjugating enzyme]-L-cysteine + N(6)-ubiquitinyl-[acceptor protein]-L-lysine. PMID:20304803, PMID:37480851
  Location: Cytoplasm, cytosol. Cytoplasm, cytoskeleton, microtubule organizing center, centrosome, centriole. Nucleus
  Function: E3 ubiquitin-protein ligase that ubiquitinates target proteins to control their stability or function, contributing to the DNA damage response, clearance of unassembled protein-complex subunits, and regulation of diverse signaling and metabolic pathways (PubMed:20023648, PubMed:20304803, PubMed:22508508, PubMed:24778179, PubMed:26692333). Regulates ubiquitin-dependent retention of repair proteins on damaged chromosomes by being recruited to sites of DNA damage, where it facilitates assembly of UBE2N and RNF8 and mediates their binding specificity, promoting DNA damage-induced formation of 'Lys-63'-linked ubiquitin chains, and contributes to the maintenance of RNF168 levels (PubMed:20023648, PubMed:22508508). Promotes the ubiquitination and proteasomal degradation of XPA which influences the circadian oscillation of DNA excision repair activity (PubMed:20304803). By controlling the steady-state expression of the IGF1R receptor, indirectly regulates the insulin-like growth factor receptor signaling pathway (PubMed:26692333). Also modulates iron metabolism by regulating the basal turnover of FBXL5 (PubMed:24778179). Functions in the protein complex assembly quality control pathway that promotes the proteasomal elimination of unassembled protein complex subunits and incomplete sub-assemblies (PubMed:37480851). Within the protein complex assembly quality control pathway, ubiquitinates unassembled CCT subunits recognized by its substrate adapter ZNRD2 (PubMed:37480851).
  Evidence for the pathway: experimental (PMID:37480851)
Member: Probable E3 ubiquitin-protein ligase HERC3, gene HERC3, UniProt Q15034, EC 2.3.2.26
  S-ubiquitinyl-[E2 ubiquitin-conjugating enzyme]-L-cysteine + [acceptor protein]-L-lysine = [E2 ubiquitin-conjugating enzyme]-L-cysteine + N(6)-ubiquitinyl-[acceptor protein]-L-lysine.
  Location: Cytoplasm. Cytoplasmic vesicle
  Function: E3 ubiquitin-protein ligase which accepts ubiquitin from an E2 ubiquitin-conjugating enzyme in the form of a thioester and then directly transfers the ubiquitin to targeted substrates.
Member: Probable E3 ubiquitin-protein ligase HERC4, gene HERC4, UniProt Q5GLZ8, EC 2.3.2.26
  S-ubiquitinyl-[E2 ubiquitin-conjugating enzyme]-L-cysteine + [acceptor protein]-L-lysine = [E2 ubiquitin-conjugating enzyme]-L-cysteine + N(6)-ubiquitinyl-[acceptor protein]-L-lysine.
  Location: Cytoplasm, cytosol
  Function: Probable E3 ubiquitin-protein ligase involved in either protein trafficking or in the distribution of cellular structures. Required for spermatozoon maturation and fertility, and for the removal of the cytoplasmic droplet of the spermatozoon. E3 ubiquitin-protein ligases accept ubiquitin from an E2 ubiquitin-conjugating enzyme in the form of a thioester and then directly transfer it to targeted substrates.
Member: DNA-dependent ATPase/E3 ubiquitin-protein ligase HLTF, gene HLTF, UniProt Q14527, EC 2.3.2.27, 3.6.4.-
  S-ubiquitinyl-[E2 ubiquitin-conjugating enzyme]-L-cysteine + [acceptor protein]-L-lysine = [E2 ubiquitin-conjugating enzyme]-L-cysteine + N(6)-ubiquitinyl-[acceptor protein]-L-lysine. PMID:18316726, PMID:18719106, PMID:40680746
  ATP + H2O => ADP + phosphate + H(+) [RHEA:13065] PMID:1994885, PMID:26051180
  Location: Nucleus. Chromosome
  Function: Functions as a DNA-dependent ATPase and E3 ubiquitin-protein ligase involved in chromatin regulation and DNA damage tolerance (DDT) (PubMed:18316726, PubMed:18719106, PubMed:26051180, PubMed:31960921, PubMed:39142279, PubMed:40680746). Catalyzes 'Lys-63'-linked polyubiquitination of monoubiquitinated PCNA at 'Lys-164' in response to genotoxic stress, promoting error-free postreplication repair via template switching (PubMed:18316726, PubMed:18719106). Acts as an epigenetic regulator by promoting recruitment of DNMT1, thereby ensuring DNA methylation inheritance: specifically binds histone H3 trimethylated at 'Lys-9' (H3K9me3) and mediates histone H3 'Lys-23' polyubiquitination (H3K23ub), a docking site for DNMT1, leading to DNMT1 recruitment and replication-coupled DNA methylation maintenance (PubMed:40680746). Catalyzes formation of H3K23ub in two steps: first mediates monoubiquitination together with UBE2E1 and UBE2D2, and then extends ubiquitin chains via 'Lys-63'-linked ubiquitination together with UBE2N and UBE2V2 (PubMed:40680746). Also acts as a chromatin redodeling factor, thereby regulating transcription (PubMed:10391891, PubMed:1994885, PubMed:9126292). Exhibits ATP-dependent double-stranded DNA (dsDNA) translocase activity but lacks classical helicase activity; mediates replication fork reversal by concertedly unwinding and annealing nascent and parental strands, thereby suppressing DNA synthesis and maintaining genomic stability (PubMed:1994885). Resolves G-quadruplex (G4) DNA structures in cooperation with MSH2, limiting replication stress and G4 accumulation across the cell cycle (PubMed:39142279). Contributes to nucleotide excision repair by evicting lesion-containing oligonucleotides using its HIRAN and ATPase domains (PubMed:26051180). Can displace single-stranded DNA from triplex structures through ATP-dependent dsDNA translocation (PubMed:26051180, PubMed:31960921). Also has protein clearing activity at the stalled replication fork, facilitating restart of DNA replication (PubMed:21795603).
  Evidence for the pathway: experimental (PMID:18316726, PMID:18719106, PMID:40680746)
Member: E3 ubiquitin-protein ligase HUWE1, gene HUWE1, UniProt Q7Z6Z7, EC 2.3.2.26
  S-ubiquitinyl-[E2 ubiquitin-conjugating enzyme]-L-cysteine + [acceptor protein]-L-lysine = [E2 ubiquitin-conjugating enzyme]-L-cysteine + N(6)-ubiquitinyl-[acceptor protein]-L-lysine. PMID:15989957, PMID:19713937, PMID:26214738, PMID:27746020, PMID:30217973, PMID:35776542
  Location: Cytoplasm. Nucleus. Mitochondrion
  Function: E3 ubiquitin-protein ligase which mediates ubiquitination and subsequent proteasomal degradation of target proteins (PubMed:15567145, PubMed:15767685, PubMed:15989957, PubMed:17567951, PubMed:18488021, PubMed:19037095, PubMed:19713937, PubMed:20534529, PubMed:30217973). Regulates apoptosis by catalyzing the polyubiquitination and degradation of MCL1 (PubMed:15989957). Mediates monoubiquitination of DNA polymerase beta (POLB) at 'Lys-41', 'Lys-61' and 'Lys-81', thereby playing a role in base-excision repair (PubMed:19713937). Also ubiquitinates the p53/TP53 tumor suppressor and core histones including H1, H2A, H2B, H3 and H4 (PubMed:15567145, PubMed:15767685, PubMed:15989956). Ubiquitinates MFN2 to negatively regulate mitochondrial fusion in response to decreased stearoylation of TFRC (PubMed:26214738). Ubiquitination of MFN2 also takes place following induction of mitophagy; AMBRA1 acts as a cofactor for HUWE1-mediated ubiquitination (PubMed:30217973). Regulates neural differentiation and proliferation by catalyzing the polyubiquitination and degradation of MYCN (PubMed:18488021). May regulate abundance of CDC6 after DNA damage by polyubiquitinating and targeting CDC6 to degradation (PubMed:17567951). Mediates polyubiquitination of isoform 2 of PA2G4 (PubMed:19037095). Acts in concert with MYCBP2 to regulate the circadian clock gene expression by promoting the lithium-induced ubiquitination and degradation of NR1D1 (PubMed:20534529). Binds to an upstream initiator-like sequence in the preprodynorphin gene (By similarity). Mediates HAPSTR1 degradation, but is also a required cofactor in the pathway by which HAPSTR1 governs stress signaling (PubMed:35776542). Acts as a regulator of the JNK and NF-kappa-B signaling pathways by mediating assembly of heterotypic 'Lys-63'-/'Lys-48'-linked branched ubiquitin chains that are then recognized by TAB2: HUWE1 mediates branching of 'Lys-48'-linked chains of substrates initially modified with 'Lys-63'-linked conjugates by TRAF6 (PubMed:27746020). 'Lys-63'-/'Lys-48'-linked branched ubiquitin chains protect 'Lys-63'-linkages from CYLD deubiquitination (PubMed:27746020). Ubiquitinates PPARA in hepatocytes (By similarity).
  Evidence for the pathway: experimental (PMID:15989957, PMID:19713937, PMID:26214738, PMID:27746020, PMID:30217973)
Member: Probable E3 ubiquitin-protein ligase IRF2BPL, gene IRF2BPL, UniProt Q9H1B7, EC 2.3.2.27
  S-ubiquitinyl-[E2 ubiquitin-conjugating enzyme]-L-cysteine + [acceptor protein]-L-lysine = [E2 ubiquitin-conjugating enzyme]-L-cysteine + N(6)-ubiquitinyl-[acceptor protein]-L-lysine. PMID:29374064
  Location: Nucleus
  Evidence for the pathway: curator inference (PMID:29374064)

Pathway: protein ubiquitination (protein modification) in Homo sapiens (Human). (part 5 of 13)
